# Macrophage: IL1 beta transcriptional regulation
Organism: Homo sapiens
SIGNOR pathway: SIGNOR-MacroIL1BTR

IL-1 beta is an important pro-inflammatory cytokine secreted by macrophages at early stage of muscle regeneration. Its gene can be transcribed following HIF1 alpha transcriptional cascade. IRF5 is also a regulator of IL-1 beta and other pro-inflammatory cytokines and chemokines. A positive role can be played by alpha-9-beta-1 integrin complex in the trascription of IL-1 beta. An impairment in NF-kB subunit RELA to the promoter of IL-1 beta gene can inhibit the transcription of the latter.

Causal relations, from stimulus to outcome:
1. TNC (Tenascin) up-regulates the activity of A9/b1 integrin (complex) by binding.
  Evidence (PMID 24241034; Homo sapiens, macrophage, synovial fibroblast): Synovial fibroblasts and macrophages derived from arthritic joints spontaneously secreted tenascin-C and osteopontin. Synovial fibroblasts and macrophages obtained from patients with RA expressed α9β1 integrins, a common receptor for osteopontin and tenascin-C.
  Evidence (PMID 19838819; Homo sapiens): Cells can interact with tenascin-C via cell-surface receptors including integrins α2β1,α7β1, α9β1 and αvβ3, syndecans 1 and 4, annexin II, and epidermal growth factor receptor (EGFR) amongst others (Fig. 1, Table 1).
2. RELA (Transcription factor p65) increases the expression of IL1B by transcriptional regulation.
  Evidence (PMID 20975042; Homo sapiens): In addition, we show that the transcription of IL1B depends on a positively acting p65/c-Rel/ikbb complex
3. RELA down-regulates the activity of IL1B by transcriptional regulation.
  Evidence (PMID 23667107; Mus musculus, macrophage): Early Inhibition of IL-1 beta Expression by IFN-gamma Is Mediated by Impaired Binding of NF-kappa B to the IL-1 beta Promoter but Is Independent of Nitric Oxide We report that IFN-γ suppressed bacterial RNA and LPS induced IL-1β transcription in primary murine macrophages
4. IRF5 (Interferon regulatory factor 5) up-regulates IL1B by transcriptional regulation (indirect).
  Evidence (PMID 26315890; Mus musculus): IL-1b was present in the sera of wild-type mice but was not detected in the sera of IRF5-/- mice
  Evidence (PMID 21240265; Homo sapiens, macrophage): Among the genes with differences in expression in the M1 and M2 subsets are those regulated by IRF5, including IL12A, IL12B, IL23A, IL1B, TNF, CCL3(encoding MIP-1α), RANTES, CD1A, CD40, CD86 and CCR7
5. HIF1A (Hypoxia-inducible factor 1-alpha) increases the expression of IL1B by transcriptional regulation.
  Evidence (PMID 25750431; Mus musculus): The results of this study show that the absence of HIFs in MPs has no impact on the resolution of inflammation in two sterile models of skeletal muscle regeneration
  Evidence (PMID 17548584; Mus musculus): The loss of macrophage expression of HIF-1 led to significant decreases in the production of TNF-a, IL-1a, IL-1b, and IL-12
  Evidence (PMID 24352507; Mus musculus, macrophage): We finally confirmed that in the absence of HIF-1α there was a significant reduction at the protein level in pro-caspase-1, activated caspase-1, pro-IL-1β, and ultimately active IL-1β (Fig. 4g and h). These data show that adenosine induced up-regulation of IL-1β is dependent on a CREB/HIF-1α pathway which is distinct from the NF-kB pathway used for initial production of IL-1β in response to LPS.
6. A9/b1 integrin (complex: ITGB1, ITGA9) increases the expression of IL1B (indirect).
  Evidence (PMID 24241034; Homo sapiens): Importantly, autocrine and paracrine interactions of α9β1 integrin and tenascin-C induced the expression of MMPs and IL-6 in synovial fibroblasts, as well as TNF-α and IL-1β in synovial macrophages.

Genes: HIF1A, IL1B, IRF5, ITGA9, ITGB1, RELA, TNC